Pyrimidine biosynthetic pathway, showing protein abundance changes for the P
Proteomics of Porphyromonas gingivalis within a model oral microbial community. Masae Kuboniwa, et al. BMC Microbiol. 2009;9:98-98. PMC2689231, F5

Pyrimidine biosynthetic pathway, showing protein abundance changes for the P. gingivalis-F. nucleatum-S. gordonii/P. gingivalis comparison. The protein names follow the same conventions as in Fig. 4. Green downward arrows indicate decreased abundance in the three species community. Red upward arrows indicate increased abundance. Yellow squares indicate no statistically significant abundance change. Empty squares indicate that the protein was not detected in the proteomic analysis. RNA and DNA are shown in bold.

Possible Homo sapiens genes, matched automatically to the figure's text: CXCL9, CMPK1, STX8, CUX1, NPPA, MATN1, CDA, SOST, SLC25A1, POLA1, TTPA, UEVLD
